Regulated operon: ypgR
Organism: Bacillus subtilis 168
Source: DBTBS 4.1

Genes
Genes Synonyms Direction Genome position Function COG ID
ypgR
- 2302727..2303860 COG1413C

Operon evidence: Genome analysis
Reference: Genbank L77246

Promoters

No Data

Terminator

Terminator sequence Absolute position Position from stop codon Free energy [kcal/mol] Downstream of
AAAAAGGTGCAGATCATGCACCTTTTTTATGTGAATT
     >>>>>>     <<<<<<
2302700..2302716
11..27
-11.4
ypgR
